Pathway figure: Microalgae and Macroalgae as Advanced Sources of Tyrosinase Inhibitors
Paper: Microalgae and Macroalgae as Advanced Sources of Tyrosinase Inhibitors. Joanna Harasym, et al. Molecules. 2026 Jan;31(1). PMC12786842, F2

Caption: Biosynthetic pathway leading to eumelanin concerning the location of melanocytes in the skin
